Pathway: phospholipid metabolism
Organism: Nitratidesulfovibrio vulgaris (strain ATCC 29579 / DSM 644 / CCUG 34227 / NCIMB 8303 / VKM B-1760 / Hildenborough) (Desulfovibrio vulgaris)

Class: Lipid metabolism

Member: Phosphate acyltransferase, gene plsX (DVU_1208), UniProt Q72CS5, EC 2.3.1.274
  a fatty acyl-[ACP] + phosphate = an acyl phosphate + holo-[ACP] [RHEA:42292]
  Location: Cytoplasm
  Evidence for the pathway: by sequence model
Member: Glycerol-3-phosphate acyltransferase, gene plsY (DVU_3208), UniProt Q726E5, EC 2.3.1.275
  an acyl phosphate + sn-glycerol 3-phosphate = a 1-acyl-sn-glycero-3-phosphate + phosphate [RHEA:34075]
  Location: Cell inner membrane; Multi-pass membrane protein
  Function: Catalyzes the transfer of an acyl group from acyl-phosphate (acyl-PO(4)) to glycerol-3-phosphate (G3P) to form lysophosphatidic acid (LPA). This enzyme utilizes acyl-phosphate as fatty acyl donor, but not acyl-CoA or acyl-ACP.
  Evidence for the pathway: by sequence model
